Neural
Organism: Homo sapiens
Source: UniProt tissue, tissue

Members (7):
- CADPS, ELAVL2, GDI1, KHSRP, RHOBTB3, RTN1, TSPAN16